Organism: Burkholderia pseudomallei (strain 1106a)

Sub-pathway: lipid IV(A) from (3R)-3-hydroxytetradecanoyl-[acyl-carrier-protein] and UDP-N-acetyl-alpha-D-glucosamine
Step 1 of 6: Acyl-[acyl-carrier-protein]--UDP-N-acetylglucosamine O-acyltransferase, gene lpxA (BURPS1106A_2480), UniProt A3NWL8, EC 2.3.1.129
  a (3R)-hydroxyacyl-[ACP] + UDP-N-acetyl-alpha-D-glucosamine = a UDP-3-O-[(3R)-3-hydroxyacyl]-N-acetyl-alpha-D-glucosamine + holo-[ACP] [RHEA:67812]
  Location: Cytoplasm
  Function: Involved in the biosynthesis of lipid A, a phosphorylated glycolipid that anchors the lipopolysaccharide to the outer membrane of the cell.
  Evidence for the pathway: by sequence model
Step 2 of 6: UDP-3-O-acyl-N-acetylglucosamine deacetylase, gene lpxC (BURPS1106A_3543), UniProt A3NZK8, EC 3.5.1.108
  a UDP-3-O-[(3R)-3-hydroxyacyl]-N-acetyl-alpha-D-glucosamine + H2O = a UDP-3-O-[(3R)-3-hydroxyacyl]-alpha-D-glucosamine + acetate [RHEA:67816]
  Cofactors: Zn(2+)
  Function: Catalyzes the hydrolysis of UDP-3-O-myristoyl-N-acetylglucosamine to form UDP-3-O-myristoylglucosamine and acetate, the committed step in lipid A biosynthesis.
  Evidence for the pathway: by sequence model

Pathway: lipid IV(A) biosynthesis (glycolipid biosynthesis) in Burkholderia pseudomallei (strain 1106a).
